MNXR163428: reaction in the MetaNetX namespace

Reaction: acetyl-CoA (MNXM1104266) + malonyl-CoA (MNXM1106093) = Dodecanoyl-[acyl-carrier protein] (MNXM726234)
Not balanced or not checked.
Compounds:
- acetyl-CoA (MNXM1104266; chebi:57288), C23H34N7O17P3S, charge -4, SMILES CC(=O)SCCNC(=O)CCNC(=O)[C@H](O)C(C)(C)COP(=O)([O-])OP(=O)([O-])OC[C@H]1O[C@@H](N2C=NC3=C2N=CN=C3N)[C@H](O)[C@@H]1OP(=O)([O-])[O-]
- malonyl-CoA (MNXM1106093; chebi:57384), C24H33N7O19P3S, charge -5, SMILES CC(C)(COP(=O)([O-])OP(=O)([O-])OC[C@H]1O[C@@H](N2C=NC3=C2N=CN=C3N)[C@H](O)[C@@H]1OP(=O)([O-])[O-])[C@@H](O)C(=O)NCCC(=O)NCCSC(=O)CC(=O)[O-]
- Dodecanoyl-[acyl-carrier protein] (MNXM726234; keggC:C05223), C12H23OS*, charge 0, SMILES [*]SC(=O)CCCCCCCCCCC

The same reaction in each source database:
- KEGG R11671: Malonyl-CoA + Acetyl-CoA <=> Dodecanoyl-[acyl-carrier protein]
